1-deoxy-D-xylulose 5-phosphate biosynthesis in Enterobacter sp. (strain 638)

Class: Metabolic intermediate biosynthesis

Sub-pathway: 1-deoxy-D-xylulose 5-phosphate from D-glyceraldehyde 3-phosphate and pyruvate
Step 1 of 1: 1-deoxy-D-xylulose-5-phosphate synthase, gene dxs (Ent638_0887), UniProt A4W791, EC 2.2.1.7
  D-glyceraldehyde 3-phosphate + pyruvate + H(+) = 1-deoxy-D-xylulose 5-phosphate + CO2 [RHEA:12605]
  Cofactors: Mg(2+), thiamine diphosphate
  Evidence for the pathway: by sequence model
